Class: enzyme

Ligands:
SGC-CK1γ-1 (inhibitor, inhibition; pIC50 6.7; human; PMID 41587072)
SGC-CK1γ-1 (inhibitor, inhibition; pIC50 7.6; human; PMID 41587072)
compound 33 [PMID: 19364658] (inhibitor, inhibition; pIC50 6.8; human; PMID 19364658)
voruciclib (inhibitor, inhibition, non-selective; pIC50 7.0; human; PMID 26606677)

Target: casein kinase 1 gamma 1
Family: Casein kinase 1 (CK1) family
Genes: human CSNK1G1; mouse Csnk1g1; rat Csnk1g1